An enzyme

Reaction
L-leucine + 2-oxoglutarate = 4-methyl-2-oxopentanoate + L-glutamate

Reactions in KEGG
L-Valine + 2-Oxoglutarate <=> 3-Methyl-2-oxobutanoic acid + L-Glutamate (R01214)
L-Leucine + 2-Oxoglutarate <=> 4-Methyl-2-oxopentanoate + L-Glutamate (R01090)

Substrates
L-leucine; 2-oxoglutarate

Products
4-methyl-2-oxopentanoate; L-glutamate

Pathways
Valine, leucine and isoleucine degradation (map00280)
Valine, leucine and isoleucine biosynthesis (map00290)
Pantothenate and CoA biosynthesis (map00770)
Metabolic pathways (map01100)
Biosynthesis of secondary metabolites (map01110)

The enzyme described above: leucine transaminase
EC 2.6.1.6
Class: Transferases > Transferring nitrogenous groups > Transaminases
Systematic name: L-leucine:2-oxoglutarate aminotransferase
Also called: L-leucine aminotransferase; leucine 2-oxoglutarate transaminase; leucine aminotransferase; leucine-alpha-ketoglutarate transaminase

Comment
A pyridoxal-phosphate protein. This enzyme differs from EC 2.6.1.42, branched-chain-amino-acid transaminase, in that it does not act on L-valine or L-isoleucine, although it does act on L-methionine. The mitochondrial form from rat liver differs in physical characteristics from the cytoplasmic form.

History
EC 2.6.1.6 created 1961, modified 1982

References
Aki K et al. Transaminases of branched chain amino acids. IV. Purification and properties of two enzymes from rat liver. Biochim Biophys Acta 159:276-84 (1968) PMID:4968655
Ikeda T et al. Transaminase of branched chain amino acids. XI. Leucine (methionine) transaminase of rat liver mitochondria. Biochim Biophys Acta 445:622-31 (1976) PMID:974100
